NAA10 (N(alpha)-acetyltransferase 10, NatA catalytic subunit)
Signalling relations curated in SPIKE. Organism: Homo sapiens.

- Interacts with: RIBC2 (Y2H) [PMID 16189514]; HIF1A (IP) [PMID 16288748, 16638120]; POM121 (Y2H) [PMID 16189514]; CDC25A (IP) [PMID 16189514]; FLAD1 (Y2H) [PMID 16189514]; UBE2L6 (Y2H) [PMID 19549727]; EHMT2 (IP) [PMID 16189514]; FXR2 (Y2H) [PMID 19060904]; DEPP1 (Y2H) [PMID 19060904]; SETDB1 (Y2H) [PMID 16169070]; ZNF250 (Y2H) [PMID 16189514]; RTN3 (Y2H) [PMID 19060904]; ZNF581 (Y2H) [PMID 16189514]; CRMP1 (Y2H) [PMID 16169070]; PSMA1 (Y2H) [PMID 19060904]; IKBKE (Y2H) [PMID 17145710, 17353931]; AKTIP (Y2H) [PMID 19549727]; MCC (Y2H) [PMID 17145710]; GGA2 (Y2H) [PMID 16189514]; LNX1 (Y2H) [PMID 16189514]; SF1 (Y2H) [PMID 16189514]; UBE2I (Y2H) [PMID 19549727]; KIR3DL1 (Y2H) [PMID 16189514]; POLI (Y2H) [PMID 19060904]; NME2 (IP) [PMID 17353931]
- Interacts with: NAT2 (IP) [PMID 12888564]; NAT1 (IP) [PMID 12888564]; NAA10 (Y2H) [PMID 16189514, 16500650]; NAA10 (Y2H) [PMID 16189514, 16500650]